# CzcR2 regulon

Organism: Lactobacillus rhamnosus GG
Source: RegPrecise 3
Regulator type: Transcription factor
Size: 2 genes in 1 operons
Method: comparative genomics reconstruction; positions are relative to the first gene's start codon

Regulated operons:
Operon czcX-czcR2
  Site: TTATGTTGACATTAACATAT at -68 (score 6)
  czcX (LGG_02417): Predicted cobalt-zinc-cadmium resistance protein
  czcR2 (LGG_02418): Cobalt-zinc-cadmium resistance transcriptional regulator CzcR1, ArsR family

Biological process: Zinc resistance; Cobalt resistance; Cadmium resistance
Regulator family: ArsR
Regulator locus tag: LGG_02418
Regulog: CzcR2 - Lactobacillaceae
